Organism: Homo sapiens
Source: CORUM
Cell line: HCT cells
Purification: coimmunoprecipitation
Reference: PMID 23319048

Subunits (2):
- MAP3K5 (mitogen-activated protein kinase kinase kinase 5): Mitogen-activated protein kinase kinase kinase 5
- TXN (thioredoxin): Thioredoxin

Complex: MAP3K5-TXN complex
Dissociation of the MAP3K5-TXN complex via SCO2 induces MAP3K5-dependent apoptosis in hypoxic tumors.
Synonyms: ASK1–TRX Complex
